Organism: Bos taurus
Type: enzyme
EC: 3.4.11.18
General function: Translation, ribosomal structure and biogenesis
Specific function: Removes the amino-terminal methionine from nascent proteins

Associated metabolites
Cobalt; Iron; L-Methionine; Zinc; Manganese

Protein: Methionine aminopeptidase 1 (gene METAP1, UniProt A6QLA4, BMDBP00795)